Pxk: innate immunity interactions
Curated in InnateDB. Organism: Mus musculus.

- Pxk interacts with Irf8 (physical association; Pxk dna). chromatin immunoprecipitation array, macrophage, ascites, PMID 21731497